Csal_3199 regulon
Chromohalobacter salexigens DSM 3043, RegPrecise 3

Biological process: Glycolate utilization; Lactate utilization
Regulator family: GntR/Others
Regulator locus tag: Csal_3199
Regulog: Csal_3199 - Oceanospirillales/Alteromonadales
Regulator type: Transcription factor
Size: 7 genes in 3 operons
Method: comparative genomics reconstruction; positions are relative to the first gene's start codon

Regulated operons:
- Csal_3188-Csal_3187. Sites: ATTATGAATTCAAATT at -197 (score 4.8); ATTATGAGTTCATTCT at -81 (score 3.4). Genes: Csal_3188: Enoyl-CoA hydratase (EC 4.2.1.17); Csal_3187: Formyl-CoA transferase/acyl-CoA transferase/carnitine dehydratase.
- Csal_3199. Site: GAAATGAATTCAAAAT at -128 (score 4). Genes: Csal_3199: Transcriptional regulator associated with tricarboxylic transport, GntR family.
- Csal_3195-tctC-tctB-tctA. Site: AATTGGCTTGCCAAAT at -75 (score 4.1). Genes: Csal_3195: mandelate racemase/muconate lactonizing enzyme; tctC (Csal_3196): Tricarboxylate transport protein TctC, periplasmic binding subunit; tctB (Csal_3197): Tricarboxylate transport protein TctB, small permease component; tctA (Csal_3198): Tricarboxylate transport membrane protein TctA, large permease component.
